Reaction: UDP (MNXM1102128) + quercetin 3-O-beta-D-glucopyranosyl-7-O-alpha-L-rhamnopyranoside (MNXM1371399) = UDP-beta-L-rhamnose (MNXM1104675) + quercetin 3-O-beta-D-glucoside (MNXM731494)
Mass and charge balanced.
Compounds:
- UDP (MNXM1102128; chebi:58223), C9H11N2O12P2, charge -3, SMILES O=C1C=CN([C@@H]2O[C@H](COP(=O)([O-])OP(=O)([O-])[O-])[C@@H](O)[C@H]2O)C(=O)N1
- quercetin 3-O-beta-D-glucopyranosyl-7-O-alpha-L-rhamnopyranoside (MNXM1371399; chebi:141399), C27H30O16, charge 0, SMILES C[C@@H]1O[C@H](OC2=CC3=C(C(=O)C(O[C@@H]4O[C@H](CO)[C@@H](O)[C@H](O)[C@H]4O)=C(C4=CC=C(O)C(O)=C4)O3)C(O)=C2)[C@H](O)[C@H](O)[C@H]1O
- UDP-beta-L-rhamnose (MNXM1104675; chebi:83836), C15H22N2O16P2, charge -2, SMILES C[C@@H]1O[C@H](OP(=O)([O-])OP(=O)([O-])OC[C@H]2O[C@@H](N3C=CC(=O)NC3=O)[C@H](O)[C@@H]2O)[C@H](O)[C@H](O)[C@H]1O
- quercetin 3-O-beta-D-glucoside (MNXM731494; chebi:144437), C21H19O12, charge -1, SMILES O=C1C(O[C@@H]2O[C@H](CO)[C@@H](O)[C@H](O)[C@H]2O)=C(C2=CC(O)=C(O)C=C2)OC2=C1C(O)=CC([O-])=C2

The same reaction in each source database:
- MetaCyc: UDP-beta-L-rhamnose + quercetin-3-O-beta-D-glucoside => quercetin-3-O-glucoside-7-O-rhamnoside + UDP
- ModelSEED: H+ + UDP-L-rhamnose + glucosyl 3-quercetin = UDP + quercetin-3-O-glucoside-7-O-rhamnoside

Names: RXNQT-4161.c
EC numbers: 2.4.1; 2.4.1.-
Source identifiers: MetaCyc RXNQT-4161, ModelSEED rxn27011
MetaNetX MNXR144158
